A compound

[Properties]
Formula: C37H45NO12
Exact mass: 695.2942
Mol weight: 695.75

[Reactions]
Rifamycin <=> this compound (R06999)

[Pathways]
Biosynthesis of ansamycins (map01051)
Biosynthesis of secondary metabolites (map01110)
Rifamycins (map07023)

[Classification]
Lipids > PK  Polyketides > PK05 Ansamycins and related polyketides

This compound is Rifamycin S.
KEGG compound C14540

[Cross-references]
CAS: 13553-79-2
PubChem: 17395540
ChEBI: 34948
NIKKAJI: J53.948A
